Pathway figure: Identification of Proteins Targeted by the Thioredoxin Superfamily in Plasmodium falciparum
Paper: Identification of Proteins Targeted by the Thioredoxin Superfamily in Plasmodium falciparum . Nicole Sturm, et al. PLoS Pathog. 2009 Apr;5(4):e1000383. PMC2660430, F4

Caption: On the left side, the C1 metabolism is shown comprising the putatively redox-regulated proteins SAMS and SAHH identified in the present work. OAT, which is also suggested as being redox-sensitive, is involved in the formation of ornithine, an important precursor for polyamine synthesis, which is shown on the right side. The trans-sulfuration pathway from homocysteine to cysteine has not been included in the figure. See text for details.
